Text mining of the figure suggests these Homo sapiens genes: RHOA, CDC42, RAC1, CTNNB1, BCL9, SMAD2, SMAD3, SMAD4, EGFR, ADAM17, MYC, GAS6, AXL
Text mining of the figure suggests these Mus musculus genes: Rhoa, Cdc42, Rac1, Ctnnb1, Bcl9, Smad2, Smad3, Smad4, Egfr, Adam17, Myc, Gas6, Axl

Caption: Regulation of metastasis of cancer cells by miR-122. Without any external stimulation, β-catenin is phosphorylated by the degradation complex kinases, comprising glycogen synthase kinase 3 (GSK3) and casein kinase 1α (CK1α). This leads to the degradation of β-catenin by the ubiquitin–proteasome pathway. The binding of the Wnt protein to the Frizzled receptor and co-receptors, such as the low-density lipoprotein receptor-related protein 5 (LRP5) or LRP6, initiates the dissociation of the degradation complex kinases, thereby stabilizing β-catenin and leading to the expression of Wnt target genes. miR-122 can downregulate the expression of WNT, BCL9, and vimentin, leading to the loss of their metastatic ability. The TGF-β signaling suppresses apoptosis and promotes EMT at the later stages of hepatocellular carcinoma (HCC) development. The activation of TGF-β transduces a signal through Smad proteins. Also, PEG10 regulates TGF-β signaling positively in HCC. miR-122 downregulates the expression of TGF-β, TβRI, and PEG10. TGF-β signaling can also enhance the EGFR signaling by activating ADAM17. Signaling by the AXL receptor, another target of miR-122, also contributes to the metastasis of HCC by activating PI3k/Akt, JAK/STAT, NF-κB, and MAPK pathways.
Paper: Molecular Targets and Signaling Pathways of microRNA-122 in Hepatocellular Carcinoma. Kwang-Hoon Chun. Pharmaceutics. 2022 Jul;14(7):1380. PMC9316959, F4
Pathway figure: Molecular Targets and Signaling Pathways of microRNA-122 in Hepatocellular Carcinoma
